Ccl7 (MGI:MGI:99512)
GO-CAM causal activity model. Organism: Mus musculus.

Other statements:
- Ccl7 (located in extracellular region) [PMID 22960654]